# STAMBP (STAM binding protein)

Organism: Homo sapiens
Source: UbiBrowser, known E3 ligase substrates

E3 family: SOCS_VHL_BC-box

Substrates (1):
- NLRP3 (NLR family pyrin domain containing 3): These findings describe a unique mechanism of non-degradative ubiquitination of NLRP3 by STAMBP to limit excessive inflammasome activation and to reduce injurious IL-1beta signaling.; PMID 33253913
